Polysaccharide Biosynthesis (MetaCyc pathway class)

ModelSEED biochemistry holds 120 reactions in this class.

Broader classes: Glycan Biosynthesis; Glycan Pathways; Carbohydrate Biosynthesis

Narrower classes: Alginate Biosynthesis; Glycogen and Starch Biosynthesis; Glycosaminoglycan Biosynthesis

Pathways whose reactions all fall in this class (29):
- 1,3-β-D-glucan biosynthesis (2 reactions)
- acetan biosynthesis (14 reactions)
- alginate biosynthesis I (algal) (5 reactions)
- alginate biosynthesis II (bacterial) (9 reactions)
- carrageenan biosynthesis (2 reactions)
- cellulose biosynthesis (2 reactions)
- chitin biosynthesis (16 reactions)
- chondroitin biosynthesis (5 reactions)
- chondroitin sulfate biosynthesis (17 reactions)
- chondroitin sulfate biosynthesis (late stages) (5 reactions)
- D-sorbitol biosynthesis I (3 reactions)
- dermatan sulfate biosynthesis (17 reactions)
- dermatan sulfate biosynthesis (late stages) (4 reactions)
- fructan biosynthesis (8 reactions)
- glycogen biosynthesis I (from ADP-D-Glucose) (5 reactions)
- glycogen biosynthesis II (from UDP-D-Glucose) (7 reactions)
- glycogen biosynthesis III (from α-maltose 1-phosphate) (10 reactions)
- glycosaminoglycan-protein linkage region biosynthesis (8 reactions)
- heparan sulfate biosynthesis (22 reactions)
- heparan sulfate biosynthesis (late stages) (14 reactions)
- homogalacturonan biosynthesis (3 reactions)
- Primary Cell Wall (6 reactions)
- starch biosynthesis (13 reactions)
- trehalose biosynthesis II (3 reactions)
- trehalose biosynthesis IV (1 reactions)
- trehalose degradation II (cytosolic) (3 reactions)
- UDP-N-acetyl-D-glucosamine biosynthesis II (12 reactions)
- xylogalacturonan biosynthesis (1 reactions)
- xyloglucan biosynthesis (10 reactions)